Pathway figure: Staphylococcus aureus promotes autophagy by decreasing intracellular cAMP levels
Paper: Staphylococcus aureus promotes autophagy by decreasing intracellular cAMP levels. María Belén Mestre, et al. Autophagy. 2012 Dec 1;8(12):1865-1867. PMC3541307
Automatic matches of the figure's words to Homo sapiens gene names (unchecked): RAPGEF3, PLCE1, MAP1LC3A

Caption: Figure 1. Model showing the RAPGEF3-dependent pathway involved in the control of autophagy and the molecules involved in the autophagic response induced by Staphylococcus aureus. (A) Bacterial infections may modulate the levels of intracellular cAMP. When the levels of cAMP are increased, this can activate RAPGEF3, which through RAP2B and PLCE1/PLCε activation induces an increase in Ins(1,4,5)P3. In turn, this Ins(1,4,5)P3 increase leads to calcium release from the ER, which activates the calpain cysteine-proteases. These calpains are able to cleave ATG5 inhibiting the autophagic pathway. Thus, cAMP via calpains activation negatively regulates autophagy. (B) S. aureus is incorporated into the cell by phagocytosis. After the infection, S. aureus produces a decrease in the amount of active RAP2B, likely through the decline in the intracellular cAMP levels activating the autophagic pathway. The damage caused by the α-toxin Hla to the phagosomal membrane is likely responsible for the recruitment of LC3 to the phagosomal membrane of a subset of phagosomal-containing bacteria. Afterwards, the pathogen escapes into the cytoplasm to finally cause cell death, and spread to neighboring cells. Another group of bacteria recruits RAPGEF3 and/or RAP2B to the phagosome membrane.
